Organism: Pseudomonas aeruginosa PAO1
Location: Cytoplasmic
General function: methylation, rRNA methylation
Specific function: nucleic acid binding, methyltransferase activity, rRNA (guanine-N2-)-methyltransferase activity

## Gene Ontology
Component: cytoplasm
Function: nucleic acid binding; methyltransferase activity; rRNA (guanine-N2-)-methyltransferase activity
Process: methylation; rRNA methylation

Protein: conserved hypothetical protein (PA4617); also called ygjO